Ortholog: protein-histidine N-methyltransferase
KEGG ortholog K28785
Symbol: METTL18
EC: 2.1.1.85

[Functional classification]
KEGG Orthology (KO) > Brite Hierarchies > Protein families: genetic information processing > Ribosome biogenesis
Enzymes > 2. Transferases > 2.1  Transferring one-carbon groups > 2.1.1  Methyltransferases > 2.1.1.85  protein-histidine N-methyltransferase
Ribosome biogenesis > Eukaryotic type > Pre-60S particles > Other pre-60S particles

[Genes in model organisms]
Homo sapiens (human): METTL18
Mus musculus (house mouse): Mettl18
Drosophila melanogaster (fruit fly): CG17219
Caenorhabditis elegans (nematode): metl-18
Arabidopsis thaliana (thale cress): AT4G14000
Rattus norvegicus (rat): Mettl18
Danio rerio (zebrafish): mettl18
Oryza sativa japonica (Japanese rice): 4346844

[Cross-references]
GO: 0018064

[References]
Malecki JM et al. Human METTL18 is a histidine-specific methyltransferase that targets RPL3 and affects ribosome biogenesis and function. Nucleic Acids Res 49:3185-3203 (2021) PMID:33693809
